superpathway of pyrimidine ribonucleosides salvage

Organisms with evidence: Escherichia coli, Saccharomyces cerevisiae, Arabidopsis thaliana
Source: PlantCyc 17.0

Reaction steps:
[pyrimidine ribonucleosides salvage II]
1. H+ + H2O + cytidine => uridine + ammonium (EC 3.5.4.5; CYTIDEAM2-RXN)
   enzyme: cytidine deaminase [Arabidopsis thaliana], encoded by AT2G19570
   enzyme: cytidine deaminase [Arabidopsis thaliana], encoded by AT2G19570; evidence: PMID 10024464, 10469156. Note: The Arabidopsis cytidine deaminase (CDA) is a homodimer, containing one zinc atom per subunit. It is a typical cytidine deaminase. The heterologously expressed protein was shown to deaminate cytidine and deoxycytidine, and was competitively inhibited by cytosine-containing compounds. The Arabidopsis enzyme shows higher sequence similarity to the E. coli enzyme than to the other known CDAs of eukaryotes. Unlike the mammalian CDAs, the Arabidopsis enzyme was shown not capable of binding RNAs. It did not show any RNA editing activities (C to U editing) in vitro.
2. uridine + H2O => D-ribofuranose + uracil (EC 3.2.2.3; URIDINE-NUCLEOSIDASE-RXN)
   enzyme: uridine nucleosidase [Arabidopsis thaliana], encoded by URH1 (AT2G36310); evidence: PMID 21235647, 19293370. Note: Uridine ribohydrolase, a critical enzyme for uridine degradation, has only been recently cloned from Arabidopsis An in vitro assay with the recombinant protein revealed that uridine is the preferred substrate CITS: [19293370]|.. xanthosine was also somewhat favored with a maximal catalytic activity only about 6-fold lower than for uridine. Inosine was hydrolyzed at a much lower rate, and adenosine was even less effective as a substrate. NSH1/URH1 can also act on methyluridine. Cytidine was not metabolized as a substrate. Arabidopsis NSH1 over-expression mutants have an increased capability to degrade imported uridine. miRNA- repressed mutants had decreased ability to degrade uridine.
   enzyme: uridine ribohydrolase [Arabidopsis thaliana], encoded by URH1 (AT2G36310); evidence: PMID 21235647, 19293370. Note: Uridine ribohydrolase, a critical enzyme for uridine degradation, has only been recently cloned from Arabidopsis An in vitro assay with the recombinant protein revealed that uridine is the preferred substrate CITS: [19293370]|.. xanthosine was also somewhat favored with a maximal catalytic activity only about 6-fold lower than for uridine. Inosine was hydrolyzed at a much lower rate, and adenosine was even less effective as a substrate. NSH1/URH1 can also act on methyluridine. Cytidine was not metabolized as a substrate. Arabidopsis NSH1 over-expression mutants have an increased capability to degrade imported uridine. miRNA- repressed mutants had decreased ability to degrade uridine.
[pyrimidine nucleobases salvage I]
3. 5-phospho-α-D-ribose 1-pyrophosphate + uracil => pyrophosphate + UMP (EC 2.4.2.9; URACIL-PRIBOSYLTRANS-RXN)
   enzyme: uridine kinase/uracil phosphoribosyltransferase [Arabidopsis thaliana], encoded by AT5G40870; located in cytoplasm; evidence: PMID 17143579. Note: The cDNA encoding a bifunctional enzyme expressing both uridine activity (UK) and uracil phosphoribosyltransferase activity (UPRT) has been identified in Arabidopsis thaliana. The uridine kinase activity was found in the N-terminal region whereas the uracil phosphoribosyltransferase activity was located in the C-terminal region. The molecular function of UK, i.e. catalyzing the formation of uridine 5'-monophosphate (UMP) from uridine and adenine 5'-triphosphate (ATP) and UPRT, i.e. catalyzing the formation of UMP from uracil and phosphoribosyl-alpha-1-pyrophosphate (PRPP), respectively was confirmed in mutants and double mutants of E. coli. These mutants were unable to express UK and/or UPRT activities and therefore unable to use either the uracil compound equivalent 5-fluorouracil (5-FU) or the uridine compound equivalent 5-fluorouridine (5-FD). Wildtype bacteria treated with this compounds show severely retarded growth and this phentotype could be rescued from the unimpaired mutants by transgenic expressing the corresponding AtUT/UPRT1 gene from Arabidopsis thalaiana. The same results were obtained by expression of the single UT or UPRT domains from AtUT/UPTR1 in those mutants. In addition, Arabidopsis wildtype plants also show a retardation growth phenotype and a severe loss of chlorophyll after treatment with 5-FU and 5-FD whereas an Arabidopsis T-DNA insertion mutant defective in the corresponding gene (At5g40870, AtUT/UPRT1) was not impaired at all.
   enzyme: uracil phosphoribosyltransferase [Arabidopsis thaliana], encoded by AT3G53900; located in plastid; evidence: PMID 19563437. Note: Six homologous genes are predicted to encode proteins with uracil phosphoribosyltransferase (UPRT) domains in Arabidopsis thaliana. Five of the six genes are very similar to each other, and encode dual-domain proteins, with the N-terminal encoding a uridine kinase. These genes were named UKL1 through UKL5 (for UK-like). The 6th gene, UPP, encodes a mono-domain UPRT protein. Assays performed with all six genes and Escherichia coli mutants lacking the genes pyrF (responsible for the last step of the de novo pyrimidine synthesis pathway), udp (uridine phosphorylase) and upp (UPRT) tested which of these genes could enable the mutant to grow with uracil as the sole pyrimidine sourcere. The results showed clearly that only the UPP gene was able to restore such growth. Furthermore, characterization of T-DNA insertion mutants for the UPP, UKL1, UKL2 and UKL3 genes showed that the disruption of the single UPP gene is sufficient to abolish UPRT function in Arabidopsis thaliana. Thus, it is believed that the UPRT domains of the UKL1-UKL5 genes are inactive, and that UPP is the only active UPRT in Arabidopsis thaliana. Using a translational fusion between the first 125 amino acids of the UPP protein and the green fluorescent protein it was shown that the protein is targeted to plastids.
[pyrimidine ribonucleosides salvage I]
4. uridine + ATP => H+ + UMP + ADP (EC 2.7.1.48; URIDINEKIN-RXN)
   enzyme: uridine kinase [Arabidopsis thaliana], encoded by AT5G40870; located in cytoplasm; evidence: PMID 17143579. Note: The cDNA encoding a bifunctional enzyme expressing both uridine activity (UK) and uracil phosphoribosyltransferase activity (UPRT) has been identified in Arabidopsis thaliana. The uridine kinase activity was found in the N-terminal region whereas the uracil phosphoribosyltransferase activity was located in the C-terminal region. The molecular function of UK, i.e. catalyzing the formation of uridine 5'-monophosphate (UMP) from uridine and adenine 5'-triphosphate (ATP) and UPRT, i.e. catalyzing the formation of UMP from uracil and phosphoribosyl-alpha-1-pyrophosphate (PRPP), respectively was confirmed in mutants and double mutants of E. coli. These mutants were unable to express UK and/or UPRT activities and therefore unable to use either the uracil compound equivalent 5-fluorouracil (5-FU) or the uridine compound equivalent 5-fluorouridine (5-FD). Wildtype bacteria treated with this compounds show severely retarded growth and this phentotype could be rescued from the unimpaired mutants by transgenic expressing the corresponding AtUT/UPRT1 gene from Arabidopsis thalaiana. The same results were obtained by expression of the single UT or UPRT domains from AtUT/UPTR1 in those mutants. In addition, Arabidopsis wildtype plants also show a retardation growth phenotype and a severe loss of chlorophyll after treatment with 5-FU and 5-FD whereas an Arabidopsis T-DNA insertion mutant defective in the corresponding gene (At5g40870, AtUT/UPRT1) was not impaired at all.
   follows step 1
5. cytidine + ATP => CMP + ADP + H+ (EC 2.7.1.48, 2.7.1.213; CYTIKIN-RXN)
   no enzyme is linked to this step in the database
[UTP and CTP de novo biosynthesis]
6. ATP + UMP => ADP + UDP (EC 2.7.4.22, 2.7.4.14; RXN-12002)
   enzyme: UMP kinase [Arabidopsis thaliana], encoded by AT5G26667; evidence: PMID 9576794, 9784243. Note: The cDNA encoding a UMP/CMP kinase catalyzing the phosphorylation of uridine-5'-monophosphate (UMP) to form uridine-5'-diphosphate (UDP) was isolated from Arabidopsis thaliana. The enzyme expressed a comparable activity towards cytidine-5'-monophosphate (CMP) to form the corresponding diphosphate (CDP) and was therefore named UMP/CMP kinase. The data obtained fit a random Bi-Bi reaction mechanism. The molecular function was confirmed twofold, first by functional complementation of a UMP/CMP kinase deficient yeast mutant and second by characterization of the recombinant protein expressed in and purified from E. coli. Site-directed mutagenesis demonstrated the importance of the characteristic glycine-rich sequence GGPG(S/A)GK for ATP binding and enzyme catalysis.
7. ATP + UDP => ADP + UTP (EC 2.7.4.6; UDPKIN-RXN)
   enzyme: UDP kinase [Arabidopsis thaliana], encoded by AT4G09320; evidence: PMID 15465053. Note: Nucleoside diphosphate kinase (NDPK) is a ubiquitous housekeeping enzyme that catalyzes the transfer of a γ-phosphoryl group from a nucleoside triphosphate (NTP) to a nucleoside diphosphate (NDP) via a transient phosphorylation of a conserved histidine residue. While all of the eukaryotic NDPKs are homohexamers, some of the prokaryotic enzymes are homotetramers. In plants, NDPKs are involved in responses to heat stress, UV-B light signaling, growth, reactive oxygen species signaling, and phytochrome signaling. Arabidopsis thaliana expresses four NDPKs, which have been named NDPK1, NDPK2, NDPK3 and NDPK4. The main difference among the different isoforms involves their regulation. For example. NDPK2 is activated by phytochromes, while NDPK1 is not. The NDPK1, NDPK2 and NDPK3 proteins were purified and crystalized, and the crystal structures were reported.
   enzyme: nucleoside-diphosphate kinase [Arabidopsis thaliana], encoded by AT5G63310; evidence: PMID 15465053, 15561724, 12506203, 15927941. Note: The cDNA encoding nucleoside diphosphate kinase 2 (AtNDK-2) was identified from Arabidopsis thaliana and recombinant expressed in E. coli. The molecular function of catalyzing the exchange transfer of a γ-phosphoryl group from a nucleoside triphosphate to a nucleoside diphosphate was confirmed with purified recombinant protein and the structure and mode of action demonstrated in the crystallized protein. AtNDK-2 has been shown to be involved in the phytochrome mediated growth and developmental processes by interacting with the C-terminal domain of phytochrome A (PhyA). In addition AtNDK-2 takes part in cellular redox regulation by interacting with activated mitogen-activated protein kinases (MAPKs) conferring tolerance to environmental stresses such as reactive oxygen species (ROS) accumulation. Furthermore, AtNDK-2 has been reported to be involved in auxin-regulated processes, particularly through the mediation of polar auxin transport.
8. ATP + UTP + L-glutamine + H2O => 2 H+ + ADP + phosphate + CTP + L-glutamate (EC 6.3.4.2; CTPSYN-RXN)
   no enzyme is linked to this step in the database
[CMP phosphorylation]
9. ATP + CMP <=> ADP + CDP (EC 2.7.4.14, 2.7.4.25; RXN-11832)
   enzyme: cytidylate kinase [Arabidopsis thaliana], encoded by AT5G26667; evidence: PMID 9576794, 9784243. Note: The cDNA encoding a UMP/CMP kinase catalyzing the phosphorylation of uridine-5'-monophosphate (UMP) to form uridine-5'-diphosphate (UDP) was isolated from Arabidopsis thaliana. The enzyme expressed a comparable activity towards cytidine-5'-monophosphate (CMP) to form the corresponding diphosphate (CDP) and was therefore named UMP/CMP kinase. The data obtained fit a random Bi-Bi reaction mechanism. The molecular function was confirmed twofold, first by functional complementation of a UMP/CMP kinase deficient yeast mutant and second by characterization of the recombinant protein expressed in and purified from E. coli. Site-directed mutagenesis demonstrated the importance of the characteristic glycine-rich sequence GGPG(S/A)GK for ATP binding and enzyme catalysis.
10. ATP + CDP => ADP + CTP (EC 2.7.4.6; CDPKIN-RXN)
   enzyme: CDP kinase [Arabidopsis thaliana], encoded by AT4G09320; evidence: PMID 15465053. Note: Nucleoside diphosphate kinase (NDPK) is a ubiquitous housekeeping enzyme that catalyzes the transfer of a γ-phosphoryl group from a nucleoside triphosphate (NTP) to a nucleoside diphosphate (NDP) via a transient phosphorylation of a conserved histidine residue. While all of the eukaryotic NDPKs are homohexamers, some of the prokaryotic enzymes are homotetramers. In plants, NDPKs are involved in responses to heat stress, UV-B light signaling, growth, reactive oxygen species signaling, and phytochrome signaling. Arabidopsis thaliana expresses four NDPKs, which have been named NDPK1, NDPK2, NDPK3 and NDPK4. The main difference among the different isoforms involves their regulation. For example. NDPK2 is activated by phytochromes, while NDPK1 is not. The NDPK1, NDPK2 and NDPK3 proteins were purified and crystalized, and the crystal structures were reported.
   enzyme: nucleoside-diphosphate kinase [Arabidopsis thaliana], encoded by AT5G63310; evidence: PMID 15465053, 15561724, 12506203, 15927941. Note: The cDNA encoding nucleoside diphosphate kinase 2 (AtNDK-2) was identified from Arabidopsis thaliana and recombinant expressed in E. coli. The molecular function of catalyzing the exchange transfer of a γ-phosphoryl group from a nucleoside triphosphate to a nucleoside diphosphate was confirmed with purified recombinant protein and the structure and mode of action demonstrated in the crystallized protein. AtNDK-2 has been shown to be involved in the phytochrome mediated growth and developmental processes by interacting with the C-terminal domain of phytochrome A (PhyA). In addition AtNDK-2 takes part in cellular redox regulation by interacting with activated mitogen-activated protein kinases (MAPKs) conferring tolerance to environmental stresses such as reactive oxygen species (ROS) accumulation. Furthermore, AtNDK-2 has been reported to be involved in auxin-regulated processes, particularly through the mediation of polar auxin transport.

Genes (7): AT2G19570, URH1, AT5G40870, AT3G53900, AT5G26667, AT4G09320, AT5G63310

Identifier: PWY-7196
Pathway class: Pyrimidine Nucleotide Salvage
Sub-pathways: CMP phosphorylation; UTP and CTP de novo biosynthesis; pyrimidine nucleobases salvage I; pyrimidine ribonucleosides salvage I; pyrimidine ribonucleosides salvage II
Linked pathways: cytidine -> transport
Expected taxonomic range: Archaea; Fungi; Bacteria; Viridiplantae
References: PMID 10501935, 12111094, 19563437, 21828290

Summary:
General Background The essential ribonucleoside triphosphates (UTP and CTP) can be synthesized either de novo (see superpathway of pyrimidine ribonucleotides de novo biosynthesis) or by utilizing free pyrimidine bases (uracil and cytosine) or their nucleosides (uridine and cytidine) by importing them from the environment. Both free bases and nucleosides can be imported into the cell by specialized transporters [PMID 8982282, 22616996, 22857534]. On the other hand, nucleotides (which are phosphorylated) can not be imported due to their negative charge, and thus can not be salvaged from the environment. Salvage is very important for many types of organisms and cells. Studies with the plant Arabidopsis thaliana showed that uracil salvage is necessary for early development [PMID 19563437] and that uridine salvage plays a crucial role in photoassimilate allocation and partioning [PMID 21828290]. The inability to salvage uracil caused a light-dependent dramatic pale-green to albino phenotype, dwarfism and the inability to produce viable progeny in loss-of-function mutants [PMID 19563437]. In mammals it is generally accepted that only the liver and kidney maintain de novo pyrimidine and purine synthesis, and supply other tissues and organs, including the brain, with pyrimidine nucleosides (mainly uridine) and purine nucleosides and bases for nucleotide synthesis [PMID 11782482, 15772079, 16769123]. Any of the pyrimidine bases and pyrimidine nucleosides can in theory serve as a total source of pyrimidine for ribonucleoside triphosphates biosynthesis (and subsequently for deoxyribonucleoside triphosphates synthesis). It is well documented that yeast prefer to salvage nucleobases, while animals prefer the salvage of nucleosides. About This Pathway This superpathway combines multiple routes in which some organisms (including bacteria, yeast and plants) can salvage the pyrimidine ribonucleosides cytidine and uridine and convert them to the ribonucleotide UMP, which can serve as a precursor for the synthesis of all other pyrimidine nucleotides. Since most of the salvage enzymes have higher activity with uridine, most of the available cytidine is coverted to uridine by cytidine deaminase, EC 3.5.4.5, cytidine deaminase. Uridine is then converted to UMP in one of two routes. In the first route, this transformation is achieved in a single step by the enzyme uridine kinase (EC 2.7.1.48). In most organisms this enzyme is also active with cytidine, and thus can form CMP as well (although this has not been shown yet for the plant enzymes). In the second route, uridine is first hydrolyzed to the nucleobase uracil by uridine nucleosidase (EC 3.2.2.3), and the nucleobase is phosphoribosylated to UMP by the enzyme uracil phosphoribosyltransferase (EC 2.4.2.9). Mammals have not been included in this superpathway, since they do not have the enzyme uridine nucleosidase and thus can not convert uridine to uracil. They do utilize a nucleoside kinase-based pathway (see pyrimidine nucleobases salvage I).
